(R)-pantothenate biosynthesis in Listeria innocua serovar 6a (strain ATCC BAA-680 / CLIP 11262)

Class: Cofactor biosynthesis

Sub-pathway: (R)-pantoate from 3-methyl-2-oxobutanoate
Step 1 of 2: 3-methyl-2-oxobutanoate hydroxymethyltransferase, gene panB (lin2016), UniProt Q92AA6, EC 2.1.2.11
  (6R)-5,10-methylene-5,6,7,8-tetrahydrofolate + 3-methyl-2-oxobutanoate + H2O = 2-dehydropantoate + (6S)-5,6,7,8-tetrahydrofolate [RHEA:11824]
  Cofactors: Mg(2+)
  Location: Cytoplasm
  Function: Catalyzes the reversible reaction in which hydroxymethyl group from 5,10-methylenetetrahydrofolate is transferred onto alpha-ketoisovalerate to form ketopantoate.
  Evidence for the pathway: by sequence model
Step 2 of 2: 2-dehydropantoate 2-reductase, gene lin2152, UniProt Q929X1, EC 1.1.1.169
  (R)-pantoate + NADP(+) = 2-dehydropantoate + NADPH + H(+) [RHEA:16233]
  Location: Cytoplasm
  Evidence for the pathway: by similarity

Sub-pathway: beta-alanine from L-aspartate
Step 1 of 1: Aspartate 1-decarboxylase, gene panD (lin2014), UniProt Q92AA8, EC 4.1.1.11
  L-aspartate + H(+) = beta-alanine + CO2 [RHEA:19497]
  Cofactors: pyruvate
  Location: Cytoplasm
  Function: Catalyzes the pyruvoyl-dependent decarboxylation of aspartate to produce beta-alanine.
  Evidence for the pathway: by sequence model

Sub-pathway: (R)-pantothenate from (R)-pantoate and beta-alanine
Step 1 of 1: Pantothenate synthetase, gene panC (lin2015), UniProt Q92AA7, EC 6.3.2.1
  (R)-pantoate + beta-alanine + ATP = (R)-pantothenate + AMP + diphosphate + H(+) [RHEA:10912]
  Location: Cytoplasm
  Function: Catalyzes the condensation of pantoate with beta-alanine in an ATP-dependent reaction via a pantoyl-adenylate intermediate.
  Evidence for the pathway: by sequence model
